GSTM1 (Homo sapiens): relations recorded in Comparative Toxicogenomics Database
This database curates links between chemicals and genes. Its gene-to-gene pairs are inferred by rule, often only because both genes are linked to the same chemical, so the cited papers may not show a direct effect.

GSTM1 catalyses a step that follows the step catalysed by ABCC1 [PMID 6095330, 7826396, 8886613, 9084911, 9545290, 10973735 and 6 more]; ABCC2 [PMID 21504230, 31348918]; ABCG2 [PMID 6095330, 7826396, 8886613, 9084911, 9545290, 10973735 and 1 more]; AKR1C3 [PMID 9084911, 20036328]; AKR7A2 [PMID 6095330, 7826396, 8886613, 9084911, 9545290, 10973735 and 1 more]; ATP7B [PMID 6095330, 7826396, 8886613, 9084911, 9545290, 10973735 and 1 more]; BMI1 [PMID 6095330, 7826396, 8886613, 9084911, 9545290, 10973735 and 1 more]; CXCL8 [PMID 6095330, 7826396, 8886613, 9084911, 9545290, 10973735 and 1 more]; CYP1A1 [PMID 6095330, 7826396, 8886613, 9084911, 9545290, 10973735 and 1 more]; CYP1A2 [PMID 6095330, 7826396, 8886613, 9084911, 9545290, 10973735 and 1 more]; CYP2C19 [PMID 6095330, 7826396, 8886613, 9084911, 9545290, 10973735 and 1 more]; CYP2D6 [PMID 6095330, 7826396, 8886613, 9084911, 9545290, 10973735 and 1 more]; CYP2E1 [PMID 2049229, 3395122, 3584929, 6095330, 6713598, 7826396 and 11 more]; CYP3A4 [PMID 6095330, 7826396, 8886613, 9084911, 9545290, 10973735 and 3 more]; CYP3A5 [PMID 6095330, 7826396, 8886613, 9084911, 9545290, 10973735 and 1 more]; EPO [PMID 6095330, 7826396, 8886613, 9084911, 9545290, 10973735 and 1 more]; GCLC [PMID 6095330, 7826396, 8886613, 9084911, 9545290, 10973735 and 5 more]; GCLM [PMID 6095330, 7826396, 8886613, 9084911, 9545290, 10973735 and 2 more]; GSK3B [PMID 6095330, 7826396, 8886613, 9084911, 9545290, 10973735 and 1 more]; GSTA1 [PMID 6095330, 7826396, 8886613, 9084911, 9545290, 10973735 and 1 more]; GSTT1 [PMID 10511268, 15935803, 17056211, 20100551, 21300142]; HMOX1 [PMID 6095330, 7826396, 8886613, 9084911, 9545290, 10973735 and 1 more]; IL1B [PMID 6095330, 7826396, 8886613, 9084911, 9545290, 10802230 and 1 more]; INS [PMID 6095330, 7826396, 8886613, 9084911, 9545290, 10973735 and 1 more]; KLF4 [PMID 6095330, 7826396, 8886613, 9084911, 9545290, 10973735 and 1 more].
GSTM1 catalyses a step that follows the step catalysed by MPO [PMID 6095330, 7826396, 8886613, 9084911, 9545290, 10973735 and 1 more]; MYC [PMID 6095330, 7826396, 8886613, 9084911, 9545290, 10973735 and 1 more]; NFE2L2 [PMID 6095330, 7826396, 8886613, 9084911, 9545290, 10973735 and 8 more]; NNMT [PMID 6095330, 7826396, 8886613, 9084911, 9545290, 10973735 and 1 more]; NQO1 [PMID 6095330, 7826396, 8886613, 9084911, 9545290, 10973735 and 2 more]; PARK7 [PMID 6095330, 7826396, 8886613, 9084911, 9545290, 10973735 and 1 more]; PDGFRB [PMID 6095330, 7826396, 8886613, 9084911, 9545290, 10973735 and 1 more]; PON1 [PMID 6095330, 7826396, 8886613, 9084911, 9545290, 10973735 and 1 more]; PON3 [PMID 6095330, 7826396, 8886613, 9084911, 9545290, 10973735 and 1 more]; PTMA [PMID 6095330, 7826396, 8886613, 9084911, 9545290, 10973735 and 1 more]; RFK [PMID 6095330, 7826396, 8886613, 9084911, 9545290, 10973735 and 1 more]; SLC39A2 [PMID 6095330, 7826396, 8886613, 9084911, 9545290, 10973735 and 1 more]; SLCO1B1 [PMID 6095330, 7826396, 8886613, 9084911, 9545290, 10973735 and 3 more]; SLCO1B3 [PMID 17369605, 21504230, 25456266, 26134461]; SNCA [PMID 6095330, 7826396, 8886613, 9084911, 9545290, 10973735 and 2 more]; SOD2 [PMID 6095330, 7826396, 8886613, 9084911, 9545290, 10973735 and 1 more]; TGFB1 [PMID 6095330, 7826396, 8886613, 9084911, 9545290, 10973735 and 3 more]; TNF [PMID 6095330, 7826396, 8886613, 9084911, 9535218, 9545290 and 4 more]; TP53 [PMID 6095330, 7826396, 8886613, 9084911, 9545290, 10973735 and 1 more]; TYR [PMID 6095330, 7826396, 8886613, 9084911, 9545290, 10973735 and 1 more].
GSTM1 catalyses a step that precedes the step catalysed by ABCC4 [PMID 24870404, 27659809, 32650499]; GSTA1 [PMID 8886613, 9084911, 15946636, 21925487, 25420021]; GSTA2 [PMID 9084911, 9877184, 15946636, 21925487, 25420021]; GSTA4 [PMID 14727915, 21925487, 25420021]; GSTM2 [PMID 8924604, 10858281, 21925487, 25420021]; GSTM3 [PMID 9545290, 21925487, 25420021]; GSTP1 [PMID 7826396, 8886613, 9877184, 21925487, 25420021]; GSTT1 [PMID 14727918, 17431481, 21925487, 25420021, 32650499]; GSTZ1 [PMID 1846734, 21925487, 25420021]; MPO [PMID 18544910, 21925487, 25420021, 26867495].
GSTM1 changes the state of ABCC1 [PMID 15579473, 21925487, 25420021]; AHR [PMID 17956617, 32734539]; AKR1B1 [PMID 11306073, 21925487, 25420021]; AKT1 [PMID 22867088]; ALB [PMID 15895243, 21925487, 23791970, 25420021, 32734539]; ANP32B [PMID 20672371, 20933509]; APP [PMID 12182891, 19515364, 21440049, 25673500, 25728017, 32650499]; AS3MT [PMID 21925487, 22955273, 25349987, 25420021]; ATF4 [PMID 21925487, 24515801, 25420021]; BCL2L11 [PMID 20067466]; BID [PMID 16219905, 18339423, 19732952, 20672371, 21925487, 25420021]; CASP3 [PMID 12140745, 18594523, 19515364, 20672371, 20933509, 21925487 and 4 more]; CASP6 [PMID 21912678, 32650499]; CASP7 [PMID 21925487, 24515801, 25420021]; CASP8 [PMID 21925487, 24515801, 25420021]; CASP9 [PMID 19515364, 20672371, 20933509, 25728017, 29115570]; CCL2 [PMID 10919993, 21925487, 25420021]; CCL5 [PMID 10919993, 21925487, 25420021]; CXCL8 [PMID 10919993, 20457211, 21621609, 21925487, 25420021]; CYP1A1 [PMID 17956617, 32734539]; CYP3A4 [PMID 18206979, 21925487, 25420021]; DPP4 [PMID 18544910, 24687332]; ESR1 [PMID 20574910, 32734539]; FAS [PMID 16039944, 19515364, 25728017]; GAPDH [PMID 21827172, 21925487, 25420021].
GSTM1 changes the state of GCG [PMID 25463530, 32734539]; GSTA1 [PMID 12147362, 21925487, 25420021]; GSTA3 [PMID 15454730, 15595823, 21925487, 25420021]; GSTZ1 [PMID 9396740, 11327815, 12852784, 15173170, 21925487, 25420021]; HMOX1 [PMID 17244614, 19515364, 25728017]; HPRT1 [PMID 17525473]; HRAS [PMID 9345283, 21925487, 25420021]; HSF1 [PMID 17244614, 19515364, 25728017]; HSPA1A [PMID 17244614, 19515364, 25728017]; IFNG [PMID 17079650, 18214930, 21925487, 25420021]; IGF1 [PMID 31923581, 32734539]; IKBKB [PMID 21621609]; IL10 [PMID 18214930, 21925487, 25420021]; IL13 [PMID 17079650, 18214930, 21925487, 25420021]; IL1B [PMID 19515364, 20600710, 25728017]; IL4 [PMID 18214930, 21925487, 25420021]; IL6 [PMID 17079650, 21925487, 25420021]; LEP [PMID 25463530, 32734539]; MAPK1 [PMID 22867088]; MAPK3 [PMID 22867088]; MME [PMID 19515364, 25673500, 25728017]; MMP2 [PMID 15147517, 21925487, 25420021]; MMP9 [PMID 15147517, 17015178, 21925487, 25420021]; NAT1 [PMID 19515364, 20591428, 25728017]; NFKB1 [PMID 17640567, 21925487, 25420021].
GSTM1 changes the state of PARK7 [PMID 19515364, 23792957, 25728017]; PARP1 [PMID 14660655, 16112521, 18339423, 19515364, 19732952, 20672371 and 8 more]; PTK2 [PMID 12140745, 14660655, 15276415, 16823075, 17264767, 17640567 and 12 more]; RELA [PMID 17640567, 21925487, 25420021]; S100B [PMID 19515364, 25728017, 30076900]; SELENOP [PMID 16451871, 19515364, 25728017]; SERPINE1 [PMID 25463530, 32734539]; SIRT1 [PMID 21925487, 25420021]; SLC22A4 [PMID 19515364, 25490951, 25728017]; SOD1 [PMID 21925487, 25420021, 31162603]; TF [PMID 10798623, 19515364, 25728017]; THRB [PMID 28973306, 32734539]; TNF [PMID 17079650, 19515364, 20600710, 21925487, 25420021, 25728017]; TP53 [PMID 12807757, 15240786, 16097394, 19131562, 21925487, 25420021 and 1 more]; TXN [PMID 18321861, 19515364, 25728017].
GSTM1 controls consumption of 1-chloro-2,4-dinitrobenzene [PMID 3570286, 8182750, 8203914, 8331657, 8431482, 9545290 and 22 more]; Arsenic [PMID 17365577, 25876999, 27327299, 32650499]; acrylamide [PMID 19131562, 21402133]; allyl isothiocyanate [PMID 7826396]; azathioprine [PMID 6989049, 16717136, 18155239, 20434437, 22444596, 24974183 and 1 more]; benzene [PMID 10511268, 15226677, 17056211, 17885617, 20100551, 21300142]; benzo[a]pyrene [PMID 15298956]; benzyl isothiocyanate [PMID 7826396]; busulfan [PMID 8886613, 21215809]; carbon disulfide [PMID 17333241]; chelidonine [PMID 21925487, 25420021]; clozapine [PMID 20849150]; ethanol [PMID 21925487, 25420021]; glutathione [PMID 6095330, 7826396, 8886613, 9084911, 9545290, 10973735]; isoniazide [PMID 18544910]; mefenamic acid [PMID 25372302]; methylmercury compound [PMID 24696865]; microcystin RR [PMID 23538035]; microcystin-LR [PMID 21504230]; nevirapine [PMID 27989146]; phenanthrene [PMID 17035385, 22674470]; phenethyl isothiocyanate [PMID 7826396]; polycyclic arene [PMID 15122594]; prostaglandin A2 [PMID 9084911]; prostaglandin J2 [PMID 9084911].
GSTM1 controls consumption of styrene [PMID 12464798]; styrene oxide [PMID 1638515, 11599931, 17689871]; sulforaphane [PMID 7826396].
GSTM1 controls expression of CD40 [PMID 21169129]; CD80 [PMID 21169129]; CD86 [PMID 21169129]; CRP [PMID 23484121]; CXCL8 [PMID 22867088]; CYP1A1 [PMID 7585625]; FCER2 [PMID 21169129]; IL1B [PMID 22867088].
GSTM1 controls production of Mercury [PMID 19515364, 25728017]; N-acetyl-S-phenyl-L-cysteine [PMID 17056211, 20100551, 21300142]; busulfan [PMID 20672371]; dimethylarsinic acid [PMID 32650499]; glutathione [PMID 21925487, 25420021]; hydrazine [PMID 18544910]; muconic acid [PMID 10511268]; pesticide [PMID 32734539].
GSTM1 has its state changed by ABCC1 [PMID 12485947, 12504668, 15498506, 15561710, 15845416, 19053318 and 1 more]; ABCG2 [PMID 20332504, 22085405]; AKR7A2 [PMID 22001351, 22085405]; ATP7B [PMID 22085405, 24368744]; BGN [PMID 22085405, 35234341]; BMI1 [PMID 21445297, 22085405]; CXCL8 [PMID 22085405, 28238931]; CYP1A1 [PMID 22085405, 35395335]; CYP1A2 [PMID 22085405, 31102647]; CYP2C19 [PMID 20443640, 22085405, 24350712, 27464947, 31102647]; CYP2D6 [PMID 22085405, 31102647]; CYP2E1 [PMID 10573527, 22085405]; CYP3A4 [PMID 20443640, 22085405, 25451576, 27464947, 27485346, 31102647]; CYP3A5 [PMID 20443640, 22085405, 26302866, 27464947]; CYP3A7 [PMID 20443640, 27464947]; DEK [PMID 22085405, 28558019]; EPO [PMID 22013135, 22085405]; GCLC [PMID 11673643, 12504668, 16599007, 17724089, 18556457, 21728338 and 2 more]; GCLM [PMID 12975258, 17724089, 22085405, 32715377]; GSK3B [PMID 22085405, 25246272]; GSS [PMID 18487201, 22085405]; GSTA1 [PMID 16890185, 22085405]; HMOX1 [PMID 15602829, 22085405]; IL1B [PMID 10802230, 22085405]; INS [PMID 22085405, 26739624].
GSTM1 has its state changed by KEAP1 [PMID 21972102, 22085405]; KLF4 [PMID 21833590, 22085405]; MPO [PMID 22085405, 31288001]; MYC [PMID 12226097, 22085405]; NFE2L2 [PMID 11287661, 19608619, 20124447, 22085405, 22546375, 24211276 and 3 more]; NNMT [PMID 22085405, 31909875]; NQO1 [PMID 19608619, 21034357, 22085405]; OTUB1 [PMID 22085405, 35234341]; PARK7 [PMID 18331584, 22085405]; PDGFRB [PMID 22085405, 29857117]; PON1 [PMID 20079818, 22085405]; PON3 [PMID 20079818, 22085405]; PTMA [PMID 19442654, 22085405]; RFK [PMID 21308351, 22085405]; SLC39A2 [PMID 18385089, 22085405]; SLC7A11 [PMID 22085405, 35234341]; SLCO1B1 [PMID 16479312, 22085405]; SNCA [PMID 22085405, 27026137, 27424009]; SOD2 [PMID 15130278, 22085405]; TGFB1 [PMID 11260395, 14732287, 22085405, 34769192]; TNF [PMID 9535218, 10802230, 20626112, 22085405, 27793764]; TP53 [PMID 12967322, 22085405]; TYR [PMID 20685355, 22085405].
GSTM1 is affected by (+)-taxifolin [PMID 17541156]; 1-chloro-2,4-dinitrobenzene; 2,3,7,8-tetrachlorodibenzodioxine [PMID 12377990, 15034205, 17949056, 18172886, 18796159, 19474220 and 3 more]; 2,4,6-tribromophenol [PMID 31675489]; 2-allylphenol [PMID 8620581]; 2-phenylpropanal [PMID 11368548]; 2-tert-butylhydroquinone [PMID 21443188]; 3,3',5,5'-tetrabromobisphenol A [PMID 31675489]; 3,3'-diindolylmethane [PMID 19770484]; 3-methylpyridine [PMID 7986210]; 4,4'-sulfonyldiphenol [PMID 34186270]; 4-Propylphenol [PMID 8620581]; 5-Hydroxythalidomide; 9-cis-retinoic acid [PMID 15982314]; Arsenic Trioxide [PMID 20458559, 22521957]; Benzo[k]fluoranthene [PMID 17253728, 25956473]; Dibenz[a,c]anthracene [PMID 17253728]; Glyphosate [PMID 32800223]; Mercury [PMID 30359721]; N-acetyl-L-cysteine [PMID 21871945]; N-methyl-4-phenylpyridinium; O-methyleugenol [PMID 8620581, 32234424]; Octachlorostyrene [PMID 18036774]; U0126 [PMID 12710931]; acrylamide [PMID 32763439].
GSTM1 is affected by all-trans-4-oxoretinoic acid [PMID 15982314]; all-trans-retinoic acid [PMID 15498508, 15982314, 33167477]; alpha-methyl-L-dopa [PMID 8131222]; benzo[a]pyrene [PMID 17253728, 25956473, 27901495, 32234424]; benzo[a]pyrene diol epoxide I [PMID 19150397]; benzo[b]fluoranthene [PMID 25956473]; bilirubin IXalpha [PMID 20196124]; birabresib [PMID 33806232]; bisphenol A [PMID 31675489, 32145629]; butanal [PMID 26079696]; cadmium atom [PMID 30359721]; cafestol [PMID 11346484]; calcitriol [PMID 21592394]; chenodeoxycholic acid [PMID 32152650]; chlorpyrifos [PMID 32800223, 33011216]; chromium atom [PMID 30359721]; cyclosporin A [PMID 32152650]; decabromodiphenyl ether [PMID 19270788, 31675489]; deltamethrin [PMID 32800223]; deoxycholic acid [PMID 32152650]; diclofenac [PMID 27183920]; dinophysistoxin 1 [PMID 28939011]; dioxygen [PMID 19695866]; docosahexaenoic acid [PMID 25956473]; dopamine [PMID 8131222].
GSTM1 is affected by eugenol [PMID 8620581]; glutathione; glycochenodeoxycholic acid [PMID 32152650]; glycocholic acid [PMID 32152650]; glycodeoxycholic acid [PMID 32152650]; isomethyleugenol [PMID 8620581]; isotretinoin [PMID 15982314]; ivermectin [PMID 32959892]; kahweol [PMID 11346484]; lead(0) [PMID 31119761]; lead(II) chloride [PMID 30359721]; lipopolysaccharide [PMID 24001438]; methylmercury chloride [PMID 12215206]; metiram [PMID 32800223]; naphthalene [PMID 20500019]; nefazodone [PMID 32152650]; nickel atom [PMID 24768652, 25583101]; ochratoxin A [PMID 32905824]; okadaic acid [PMID 28939011]; paracetamol [PMID 16611625, 29067470, 33387578]; phenobarbital [PMID 7986210, 8242872, 11328961, 17381134, 18723825, 19162173 and 6 more]; pyrazines [PMID 7986210]; pyrene [PMID 25956473]; quinidine [PMID 11807801]; quinine [PMID 11807801].
GSTM1 is affected by rifamycins [PMID 7986210]; silicon dioxide [PMID 25895662]; silver molecular entity [PMID 29703973]; sulfinpyrazone [PMID 15044619]; sulforaphane [PMID 11309284, 16905640, 18823965, 19303893, 21871945]; tamibarotene [PMID 15498508]; tebufenpyrad [PMID 33512557]; temozolomide [PMID 31758290]; testosterone [PMID 21592394]; testosterone enanthate [PMID 17440010].